Relations of Homo sapiens S100A14 in Comparative Toxicogenomics Database, through Pathway Commons
This database curates links between chemicals and genes. Its gene-to-gene pairs are inferred by rule, often only because both genes are linked to the same chemical, so the cited papers may not show a direct effect.

S100A14 has its expression controlled by NOG [PMID 27188386].
S100A14 is affected by 17beta-estradiol [PMID 20823114]; 5-azacytidine [PMID 20823114]; N(alpha)-methyl-L-tryptophan [PMID 31054353]; N-Nitrosopyrrolidine [PMID 32234424]; Nicotine [PMID 23825647]; O-methyleugenol [PMID 32234424]; Resveratrol [PMID 23557933]; aflatoxin B1 [PMID 27153756, 32234424]; all-trans-retinoic acid [PMID 23830798]; aristolochic acid A [PMID 33212167]; benzo[a]pyrene [PMID 27901495, 32234424]; bis(2-ethylhexyl) phthalate [PMID 28412506]; bucladesine [PMID 20823114]; butanal [PMID 26079696]; cadmium atom [PMID 35301059]; copper(II) sulfate [PMID 19549813]; cyclosporin A [PMID 25562108, 33631201]; dicrotophos [PMID 28302478]; dorsomorphin [PMID 27188386]; ethanol [PMID 29432896]; hydrogen peroxide [PMID 20044591]; isobutanol [PMID 29432896]; medroxyprogesterone acetate [PMID 20823114]; mercury dibromide [PMID 26272509, 27188386]; nickel atom [PMID 25583101].
S100A14 is affected by oxaliplatin [PMID 16510598]; p-chloromercuribenzoic acid [PMID 26272509, 27188386]; perfluorononanoic acid [PMID 32588087]; perfluorooctanoic acid [PMID 26879310]; phenobarbital [PMID 19159669]; phenylmercury acetate [PMID 26272509, 27188386]; sodium arsenite [PMID 34032870]; thapsigargin [PMID 29453283]; tris(2-butoxyethyl) phosphate [PMID 29024780]; tunicamycin [PMID 29453283]; valproic acid [PMID 23179753, 24383497, 26272509, 27188386, 28001369]; zoledronic acid [PMID 24714768].